Relations of Homo sapiens PTPRR in HumanCyc, through Pathway Commons
The pairs below are inferred automatically from reactions and complexes. Any citations are for those, not for the pair itself.

PTPRR catalyses a step that precedes the step catalysed by SELENOO [PMID 30270044]; TPST1 [PMID 9501187]; TPST2.